Selnoflast (USAN/INN)
KEGG drug D12422

[Properties]
  Formula: C20H29N3O3S
  Exact mass: 391.1930
  Mol weight: 391.53

[Efficacy]
  Anti-inflammatory

[Targets]
  NLRP3

[Pathways of the targets]
  Necroptosis (hsa04217)
  NOD-like receptor signaling pathway (hsa04621)
  C-type lectin receptor signaling pathway (hsa04625)

[Classification]
  Target-based classification of drugs > Signaling molecules and receptors > Pattern recognition receptors > NOD-like receptors > NLRP3

[Comment]
  Treatment of inflammatory conditions
  Chemical structure group: DG03239

[Cross-references]
  CAS: 2260969-36-4
  PubChem: 497620835
